Organism: Homo sapiens
Source: PhosphoSitePlus disease-associated sites

Proteins with increased modification (2):
- CDC37 (cell division cycle 37, HSP90 cochaperone): S13-p increased; PMID 25788269
- CSNK2B (casein kinase 2 beta): S209-p increased; PMID 25788269

Disease: lymphoplasmacytic lymphoma
